Reaction: (2E)-geranyl diphosphate (MNXM100) = diphosphate (MNXM11) + (-)-beta-phellandrene (MNXM1371159)
Mass and charge balanced.

The same reaction in each source database:
- MetaCyc: geranyl diphosphate => (-)-beta-phellandrene + diphosphate
- Rhea: (2E)-geranyl diphosphate = (-)-beta-phellandrene + diphosphate
- ModelSEED: Geranyldiphosphate = PPi + H+ + (-)-beta-Phellandrene

Names: (-)-beta-phellandrene synthase; (-)-(4S)-beta-phellandrene synthase; (4S)-beta-phellandrene synthase (geranyl-diphosphate-cyclizing); RXN-5143.c; geranyl-diphosphate diphosphate-lyase [cyclizing, (4S)-beta-phellandrene-forming]; phellandrene synthase
EC numbers: 4.2.3.52 ((4S)-beta-phellandrene synthase (geranyl-diphosphate-cyclizing))
Source identifiers: MetaCyc RXN-5143, Rhea 25492, ModelSEED rxn24055
MetaNetX MNXR121786
